Sodium L-lactate (cpd30670) in ModelSEED biochemistry

Formed in:
- Sodium L-lactate [inside] <=> Sodium L-lactate [outside] (rxn39160)